Automatic matches of the figure's words to Homo sapiens gene names (unchecked): NCAM1, CDH2, CDH8, CTNNB1, SMAD4, SMAD2, SMAD3
Automatic matches of the figure's words to Mus musculus gene names (unchecked): Ncam1, Cdh2, Cdh8, pcp, Ctnnb1, Smad4, Smad2, Smad3

Caption: The regulatory roles of Tgfb1 in formation of the cerebellar primordium during early developmental stages at E9-E13.Based on the neurogenesis timing of the cerebellum, the only postmitotic neural populations that exist in the cerebellar primordium between E9 to E13 are the Purkinje cells and cerebellar nuclei neurons located at the Purkinje cell plate and nuclear transitory zone, respectively. Expression of active Tgfb1 is intensely high at earliest embryonic days at both E9 and E10, followed by a substantial reduction in its value from E11 to E13. Our study shows that Tgfb1 through the canonical TGF-β signaling pathway could upregulate the expression of CAMs. On the other hand, activation of the Tgf-β signaling pathway and its consequent reduction in available Tgfb1 amounts, autophagic-flux, which the Tgf-β1 regularly induces, is inhibited from E9 to E13. A) Activation of the Smad-dependent Tgf-β1 signaling pathway in the mouse cerebellar primordium at E9-E13; Our finding showed the presence of main components of the canonical Tgf-β signaling pathway, including Tgfbr1, Tgfbr2and cytoplasmic total and phosphorylated Smad signaling molecules during the given embryonic period. B) Tgfb1 upregulates the expression of Cadherins in the mouse cerebellar primordium at E9-E13; Tgfb1 by upregulating the expression of cell adhesion proteins, including cdh2, Cdh8, Ncam, and cadherin binding protein β-catenin (Ctnnb1), contribute to the physical interactions and connectivity between postmitotic Purkinje cells and cerebellar nuclei neurons, locating in the Purkinje cell plate and nuclear transitory zone during earliest developmental stages from E9 to E13 with a peak at E11. These data show the direct association between upregulation of both Cdh2 and Ctnnb1, Cdh8 and Ncam upon activation of the Tgf-β signaling pathway, correlated to time points during which Purkinje cells and cerebellar nuclei neurons are born, migrating and positioning in cerebellar primordium. C) Tgfb1 inhibits autophagic-flux in the mouse cerebellar primordium at E9-E13; Tgfb1, by regulating the autophagic-flux, responds to the extracellular signals such as stress (starvation, hypoxia, aggregation of unwanted materials) to maintain cellular homeostasis and provide neural protection during cerebellar development. The results from our study pinpoint a potential regulatory role of autophagy inhibition by Smad-dependent Tgf-β signaling pathway in the formation of the Purkinje cell plate and accumulation of cerebellar nuclei neurons in nuclear transitory zone during early cerebellar development.
Paper: Potential role of TGFΒ and autophagy in early crebellum development. Azadeh Dalvand, et al. Biochem Biophys Rep. 2022 Dec;32:101358. PMC9535406, F5
Pathway figure: Role of TGFΒ and autophagy in early crebellum development
